Swimming behavior enabled by ngly1 Drer
Organism: Danio rerio
Type: Gene Ontology causal activity model

Activities:
1. activity of ngly1 [mutant phenotype: PMID 35769264]
   is causally upstream of or within swimming behavior [mutant phenotype: PMID 35769264]

2. activity of ngly1 [mutant phenotype: PMID 35769264]
   is causally upstream of or within peripheral nervous system neuron axonogenesis [mutant phenotype: PMID 35769264]

3. activity of ngly1 [mutant phenotype: PMID 35769264]
   is causally upstream of or within skeletal muscle tissue development [mutant phenotype: PMID 35769264]

Gene products: ngly1